Organism: Nitrobacter winogradskyi (strain ATCC 25391 / DSM 10237 / CIP 104748 / NCIMB 11846 / Nb-255)

Sub-pathway: pyridoxal 5'-phosphate from pyridoxamine 5'-phosphate
Step 1 of 1: Pyridoxine/pyridoxamine 5'-phosphate oxidase, gene pdxH (Nwi_0622), UniProt Q3SV02, EC 1.4.3.5
  pyridoxamine 5'-phosphate + O2 + H2O = pyridoxal 5'-phosphate + H2O2 + NH4(+) [RHEA:15817]
  pyridoxine 5'-phosphate + O2 = pyridoxal 5'-phosphate + H2O2 [RHEA:15149]
  Cofactors: FMN
  Function: Catalyzes the oxidation of either pyridoxine 5'-phosphate (PNP) or pyridoxamine 5'-phosphate (PMP) into pyridoxal 5'-phosphate (PLP).
  Evidence for the pathway: by sequence model

Sub-pathway: pyridoxal 5'-phosphate from pyridoxine 5'-phosphate
Step 1 of 1: Pyridoxine/pyridoxamine 5'-phosphate oxidase, gene pdxH (Nwi_0622), UniProt Q3SV02, EC 1.4.3.5
  pyridoxamine 5'-phosphate + O2 + H2O = pyridoxal 5'-phosphate + H2O2 + NH4(+) [RHEA:15817]
  pyridoxine 5'-phosphate + O2 = pyridoxal 5'-phosphate + H2O2 [RHEA:15149]
  Cofactors: FMN
  Function: Catalyzes the oxidation of either pyridoxine 5'-phosphate (PNP) or pyridoxamine 5'-phosphate (PMP) into pyridoxal 5'-phosphate (PLP).
  Evidence for the pathway: by sequence model

Pathway: pyridoxal 5'-phosphate salvage (cofactor metabolism) in Nitrobacter winogradskyi (strain ATCC 25391 / DSM 10237 / CIP 104748 / NCIMB 11846 / Nb-255).
